Organism: Homo sapiens

Complexes listed under this subunit:
1. [this subunit] x4 [PDB; PDB:8byx, PDB:5eea, PDB:7psx, PDB:5edn, PDB:5ef6]

Subunit: HOXB13